Organism: Bacillus subtilis 168
Source: SubtiWiki functional category

Genes and their functions:
- SR4: protection of the cell
- SR5 (BSU_misc_RNA_74): control of bsrE toxin expression
   reaction: Anti-toxin to bsrE [PMID 26565032]
- SR6
- as-bsrH: control fo bsrH expression
- bsrE (BSU_18978): maintenance of the prophage-like element P6
   product: toxin
   reaction: Hydrophobic toxin [PMID 26565032]
- bsrG: stability of prophage SPß
- bsrH (BSU_26055)
   product: independent transcript
- ratA (BSU_misc_RNA_81): control of txpA toxin expression
   product: antitoxin RNA
   reaction: binds the txpA mRNA and triggers its degradation [PMID 16166525]
- txpA (BSU_26050): toxin
   product: toxic peptide
   reaction: part of a type I toxin/antitoxin system (with ratA) [PMID 27450630]; eliminates defective cells from developing biofilms [PMID 27450630]
   localization: cell membrane (according to UniProt)
- yonT (BSU_21000): unknown
   product: toxin
- yoyJ (BSU_20999): unknown
   product: toxin
   reaction: weakly active toxin [PMID 29414903]

This is the category Type 1 TA systems

Parent categories: Lifestyles > Coping with stress > Toxins, antitoxins and immunity against toxins
